Regulon: RhaR regulon
Species: Escherichia coli K-12 MG1655
Database: RegulonDB 14.5
Description: The "Rhamnose regulator," RhaR, is a transcription factor that regulates genes involved in L-rhamnose degradation and coregulates with the global transcriptional regulator CRP. These regulators bind cooperatively to activate transcription of the unusual operon rhaSR, which encodes two transcriptional regulators, RhaS and RhaR (30% identical), both members of the AraC/XylS family of transcriptional regulators and involved in L-rhamnose transport and degradation . In vitro transcription assays indicate that the α-CTD of the RNA polymerase is partially dispensable for RhaR activation and is required for CRP activation of the rhaSR operon . Apparently, expression of the operons involved in transport and degradation of L-rhamnose first requires expression of RhaR, which induces transcription of the rhaSR operon. In this way, RhaS activates transcription of L-rhamnose gene clusters. Transcription of the rhaSR operon is induced when E. coli is grown on L-rhamnose in the absence of glucose. Gene induction occurs when the physiological inducer, L-rhamnose, binds to RhaR and when cellular cyclic AMP levels are high . This transcription factor is composed of two domains, a C-terminal domain that contains two potential helix-turn-helix DNA-binding motifs and an N-terminal domain involved in l-rhamnose binding and dimerization of the protein .
Encoded by: rhaR
Also called: RhaR
Active forms: RhaR-L-rhamnose DNA-binding transcriptional activator
Effectors that activate it: L-rhamnose
Regulator type: transcription factor
Targets: 2 genes (2 activated, 0 repressed, 0 both)
Sequences: binding site in capitals, flanks in lower case

Regulated transcription units and genes:
- rhaSR (promoter rhaSp2, sigma38): rhaS, DNA-binding transcriptional activator RhaS; rhaR, DNA-binding transcriptional activator RhaR
    activator when bound to L-rhamnose, site ttcacgctgtATCTTGAAAAATCGACGttttttacgt at -74.0 from the transcription start; confirmed evidence (binding of purified proteins; a person inferred or reviewed a computer inference of sequence function based on similarity to a consensus sequence.; binding of cellular extracts; gene expression analysis). PMID 17513476, 8230210, 11073923, 15342598
    activator when bound to L-rhamnose, site cgtggttttcCGTCGAAAATTTAAGGTaagaacctga at -40.0 from the transcription start; strong evidence (binding of purified proteins; a person inferred or reviewed a computer inference of sequence function based on similarity to a consensus sequence.; gene expression analysis). PMID 17513476, 11073923, 15342598, 1688950, 2405166, 3316663
- rhaSR (promoter rhaSp, sigma70): rhaS, DNA-binding transcriptional activator RhaS; rhaR, DNA-binding transcriptional activator RhaR
    activator when bound to L-rhamnose, site cgtggttttcCGTCGAAAATTTAAGGTaagaacctga at -40.0 from the transcription start; strong evidence (binding of purified proteins; a person inferred or reviewed a computer inference of sequence function based on similarity to a consensus sequence.; gene expression analysis). PMID 17513476, 11073923, 15342598, 1688950, 2405166, 3316663
    activator when bound to L-rhamnose, site ttcacgctgtATCTTGAAAAATCGACGttttttacgt at -74.0 from the transcription start; confirmed evidence (binding of purified proteins; a person inferred or reviewed a computer inference of sequence function based on similarity to a consensus sequence.; binding of cellular extracts; gene expression analysis). PMID 17513476, 8230210, 11073923, 15342598
